2-[2-O-(alpha-D-mannopyranosyl)-alpha-D-glucopyranosyl]-3-phospho-D-glycerate (cpd23697) in ModelSEED biochemistry

formula C15H24O17P, charge -3, mass 510.0; SMILES O=C([O-])[C@@H](COP(=O)([O-])[O-])O[C@H]1O[C@H](CO)[C@@H](O)[C@H](O)[C@H]1O[C@H]1O[C@H](CO)[C@@H](O)[C@H](O)[C@@H]1O; InChIKey JGKAZLJSKYSZED-MQZSKFSESA-K

Synonyms: 2-[2-O-(alpha-D-mannopyranosyl)-(1->2)-alpha-D-glucopyranosyl]-3-phospho-D-glycerate; glucosylglycerate

MetaCyc CPD-13013

Formed in:
- GDP-mannose + 2-O-(alpha-D-Glucopyranosyl)-3-phospho-D-glycerate <=> GDP + H+ + 2-[2-O-(alpha-D-mannopyranosyl)-alpha-D-glucopyranosyl]-3-phospho-D-glycerate (rxn22324, EC 2.4.1.270)
Consumed in:
- H2O + 2-[2-O-(alpha-D-mannopyranosyl)-alpha-D-glucopyranosyl]-3-phospho-D-glycerate => Phosphate + 2-[2-O-(alpha-D-mannopyranosyl)-alpha-D-glucopyranosyl]-D-glycerate (rxn22340, EC 3.1.3.-)